Organism: Streptococcaceae
Source: RegPrecise 3
Regulator type: RNA regulatory element
Genomes: Streptococcus pyogenes M1 GAS (1 genes); Streptococcus pneumoniae TIGR4 (1 genes); Streptococcus agalactiae 2603V/R (1 genes); Streptococcus mutans UA159 (1 genes); Streptococcus uberis 0140J (1 genes); Lactococcus lactis subsp. cremoris SK11 (1 genes); Streptococcus thermophilus CNRZ1066 (1 genes); Streptococcus mitis B6 (1 genes); Streptococcus sanguinis SK36 (1 genes); Streptococcus suis 05ZYH33 (1 genes); Streptococcus dysgalactiae subsp. equisimilis GGS_124 (1 genes); Streptococcus equi subsp. zooepidemicus MGCS10565 (1 genes); Streptococcus gallolyticus UCN34 (1 genes)

Regulated gene orthologs, most conserved first:
- rplS (LSU ribosomal protein L19p): 13 of 13 genomes (SPy0724, SP_1293, SAG0544, SMU.1288, SUB0644, LACR_0945, str1179, smi_1265, SSA_1265, SSU05_0352, SDEG_0696, Sez_0754, GALLO_1479)

Regulog: L19_leader - Streptococcaceae
Biological process: Ribosome biogenesis
Regulator family: RF00556
